EC 3.6.3.11: Cl--transporting ATPase (BRENDA)
Reaction: ATP + H2O + Cl-/out = ADP + phosphate + Cl-/in
Class: Hydrolases > Acting on acid anhydrides > Acting on acid anhydrides to catalyse transmembrane movement of substances
Synonyms: ATP-dependent GABAA receptor-coupled Cl- channel, Cl ATPase pump, Cl- ATPase, Cl-,HCO3--ATPase, Cl-,HCO3--Mg2+-ATPase, Cl--ATPase, Cl--motive ATPase, Cl--translocating ATPase